# TAX1BP1
Organism: Homo sapiens

Complexes listed under this subunit:
- TAX1BP1 x11 [PDB; PDB:4nlh, PDB:4z4m, PDB:4bmj, PDB:4z4k]